RHEA:59304: firefly L-luciferin + 3'-phosphoadenylyl sulfate = firefly L-sulfoluciferin + adenosine 3',5'-bisphosphate + H(+)

Left side:
- firefly L-luciferin [ent-Photinus luciferin(1−)]: CHEBI:138329; formula C11H7N2O3S2, charge -1; SMILES O=C([O-])[C@@H]1CSC(c2nc3ccc(O)cc3s2)=N1
- 3'-phosphoadenylyl sulfate [3'-phosphonato-5'-adenylyl sulfate(4−)]: CHEBI:58339; formula C10H11N5O13P2S, charge -4; SMILES Nc1ncnc2c1ncn2[C@@H]1O[C@H](COP(=O)([O-])OS(=O)(=O)[O-])[C@@H](OP(=O)([O-])[O-])[C@H]1O
Right side:
- firefly L-sulfoluciferin [firefly L-sulfoluciferin(2−)]: CHEBI:143028; formula C11H6N2O6S3, charge -2; SMILES O=C([O-])[C@@H]1CSC(c2nc3ccc(OS(=O)(=O)[O-])cc3s2)=N1
- adenosine 3',5'-bisphosphate [adenosine 3',5'-bismonophosphate(4−)]: CHEBI:58343; formula C10H11N5O10P2, charge -4; SMILES Nc1ncnc2c1ncn2[C@@H]1O[C@H](COP(=O)([O-])[O-])[C@@H](OP(=O)([O-])[O-])[C@H]1O
- H(+) [hydron]: CHEBI:15378; formula H, charge 1; SMILES [H+]
Reaction SMILES (left to right): O=C([O-])[C@@H]1CSC(C2=NC3=C(C=C(O)C=C3)S2)=N1.NC1=NC=NC2=C1N=CN2[C@@H]1O[C@H](COP(=O)([O-])OS(=O)(=O)[O-])[C@@H](OP(=O)([O-])[O-])[C@H]1O>>O=C([O-])[C@@H]1CSC(C2=NC3=CC=C(OS(=O)(=O)[O-])C=C3S2)=N1.NC1=NC=NC2=C1N=CN2[C@@H]1O[C@H](COP(=O)([O-])[O-])[C@@H](OP(=O)([O-])[O-])[C@H]1O.[H+]
Status: approved, chemically balanced.
Gene Ontology function: GO:0004027 alcohol sulfotransferase activity
Specific form of: an alcohol + 3'-phosphoadenylyl sulfate = an alkyl sulfate + adenosine 3',5'-bisphosphate + H(+) (RHEA:22552)

Enzymes curated in Swiss-Prot (1 proteins, 1 organisms):
- Photinus pyralis (Common eastern firefly) (Lampyris pyralis): LST, Luciferin sulfotransferase (A0A173GP47; experimental; PMID:27227579)

Literature: PMID:27227579
